PHKG (Phosphorylase kinase G-type subunits)
Signalling relations curated in SPIKE. Organism: Homo sapiens.

- Family with members: PHKG1, PHKG2